A pathway curated in 4 organisms.

Members:
- L-ornithine N(5)-monooxygenase (EC 1.14.13.196), 4 proteins: L-ornithine + NADPH + O2 = N(5)-hydroxy-L-ornithine + NADP(+) + H2O; L-ornithine + NADH + O2 = N(5)-hydroxy-L-ornithine + NAD(+) + H2O
- Acyltransferase ato1 (EC 2.3.1.-), 1 protein
- Nonribosomal peptide synthetase fso1 (EC 6.3.2.-), 1 protein
- Ferrichrome siderophore peptide synthetase (EC 6.-.-.-), 1 protein

Pathway: ferrichrome biosynthesis (siderophore biosynthesis).
